# ZNF37A (zinc finger protein 37A)

Organism: Homo sapiens
Source: CollecTRI2
Regulator class: DNA-binding transcription factor
Content: signed links from curated resources and from text mining of abstracts (ExTRI2); counts in brackets are statements of an increase or a decrease

Repressed targets (1):
- THSD4 (thrombospondin type 1 domain containing 4): ExTRI2 (0 up, 2 down); PMID 33875786
